A KEGG ortholog group

## Functional classification
  KEGG Orthology (KO) > Brite Hierarchies > Protein families: signaling and cellular processes > G protein-coupled receptors
  G protein-coupled receptors > Rhodopsin family > Peptide > Prokineticin

The ortholog described above: prokineticin receptor 1
KEGG ortholog K08379
Symbol: PROKR1

## Genes in model organisms
  Homo sapiens (human): PROKR1
  Mus musculus (house mouse): Prokr1
  Rattus norvegicus (rat): Prokr1
  Danio rerio (zebrafish): prokr1b

## References
  Lin DC et al. Identification and molecular characterization of two closely related G protein-coupled receptors activated by prokineticins/endocrine gland vascular endothelial growth factor. J Biol Chem 277:19276-80 (2002) doi:10.1074/jbc.M202139200
